Phosphatidylethanolamine biosynthesis in Plasmodium knowlesi (strain H)

Class: Phospholipid metabolism

Sub-pathway: phosphatidylethanolamine from CDP-diacylglycerol
Step 2 of 2: Phosphatidylserine decarboxylase proenzyme, gene PKH_072580, UniProt B3L2V1, EC 4.1.1.65
  a 1,2-diacyl-sn-glycero-3-phospho-L-serine + H(+) = a 1,2-diacyl-sn-glycero-3-phosphoethanolamine + CO2 [RHEA:20828] PMID:22057268, PMID:25724650
  Cofactors: pyruvate
  Regulation: Protease activity is inhibited by PMSF.
  Location: Membrane. Endoplasmic reticulum membrane; Single-pass membrane protein
  Evidence for the pathway: curator inference (PMID:22057268)
